BTBD3 (BTB (POZ) domain containing 3)
Signalling relations curated in SPIKE. Organism: Homo sapiens.

- Interacts with: PLXNB3 (Y2H) [PMID 12421765, 17145710]